Curated chemical-gene interactions, Comparative Toxicogenomics Database
Organism: Macaca fuscata

Effects on cell and tissue processes:
- the compound results in increased vasoconstriction, in Face, Veins (PMID 2385010)

Compound: Phenylephrine (MeSH D010656)
